# hybOABCDEFG

Organism: Escherichia coli K-12 MG1655
Source: RegulonDB 14.5
Location: 3139716-3146261, reverse strand
Promoter sequences: the transcription start is the capital letter

Genes in order:
1. hybO (b2997): hydrogenase 2 small subunit
2. hybA (b2996): hydrogenase 2 [Fe-S] protein
3. hybB (b2995): hydrogenase 2 membrane subunit
4. hybC (b2994): hydrogenase 2 large subunit
5. hybD (b2993): hydrogenase 2 maturation protease
6. hybE (b2992): hydrogenase 2-specific chaperone
7. hybF (b2991): hydrogenase maturation protein HybF
8. hybG (b2990): hydrogenase maturation factor HybG

Transcription units:
- hybO, hybA, hybB, hybC, hybD, hybE, hybF, hybG, from promoter hybOp1 (sigma70), start -102 from hybO, sequence attaattacactaatgcttcttcccttcgttttagcgccccgccgcagtatcatgatatcGataaccataataaatgtgtg; repressed by NarL-phosphorylated, ArcA-phosphorylated. Strong evidence, PMID 8021226, 9738917, 10537212, 31964733.
